PbTx-1-induced signaling in sensory neurons
Calcium Increase and Substance P Release Induced by the Neurotoxin Brevetoxin-1 in Sensory Neurons: Involvement of PAR2 Activation through Both Cathepsin S and Canonical Signaling. Ophélie Pierre, et al. Cells. 2020 Dec;9(12):2704. PMC7767211, S1

Schematic representation of PbTx-1-induced signaling in sensory neurons. PbTx-1 binds Nav channels (TTX-s and TTx-r) and increases Cat-S activity (mechanisms not fully understood), which activates PAR2 and its biased pathway including PKA and TRPV4. Other mediators activate PAR2 internalization, PKC and IP3R. PAR2 activation leads to TRPV4 sensitization through PKA and/or PKC. IP3R and TRPV4 mediate [Ca2+]i increase, which in turn leads to SP release. Grey arrow: not demonstrated here. Ca2+: calcium ion; Na+: sodium ion; Cat-S: cathepsin S; IP3: inositol triphosphate; IP3R: inositol triphosphate receptor; Nav: voltage-gated sodium channel; PAR2: protease-activated receptor 2; PbTx-1: brevetoxin-1; PKA: protein kinase A; PKC: protein kinase C; PLC: phospholipase C; SP: substance P; TRPV4: transient receptor potential vanilloid 4; TTX: tetrodotoxin; TTX-r: TTX-resistant; TTX-s: TTX-sensitive.

Candidate Homo sapiens genes, from OCR of the figure and alias matching: PIMREG, PLCB3, PLCB4, PLCG1, PLCB1, PLCE1, PLCD4, PLCD3, PLCB2, PLCD1, PLCG2, PLCZ1, PRKACG, PRKAR1A, PRKAR2A, PRKAR2B, PRKACA, PRKACB, PRKAR1B, PRKCA, PRKCE, PRKCG, PRKCH, PRKCQ, PRKCB, PRKCD, PRKCI, PRKCZ, PRKD3, TRPV4
